# phosphatase RapK regulator
KEGG ortholog K06358
Symbol: phrK

## Pathways
* Quorum sensing (map02024)

## Genes in model organisms
* Bacillus subtilis subsp. subtilis 168: phrK

## References
* Auchtung JM et al. Modulation of the ComA-dependent quorum response in Bacillus subtilis by multiple Rap proteins and Phr peptides. J Bacteriol 188:5273-85 (2006) doi:10.1128/JB.00300-06
